Organism: Homo sapiens
Source: PanglaoDB, cell type

Members (22):
ACR, CAPN1, CD46, GCNA, GKAP1, IGF2, INHBB, JAKMIP1, NOTCH3, OSR2, PGK2, PRM1, PRM2, SMCP, SPATA33, SYCP1, SYCP2, SYCP3, TEX101, TNP1, TP73, TXNDC8

Category: Spermatocytes